Menaquinol6 (cpd15994) in ModelSEED biochemistry

formula C41H58O2, charge 0, mass 582.0; SMILES CC(C)=CCC/C(C)=C/CC/C(C)=C/CC/C(C)=C/CC/C(C)=C/CC/C(C)=C/Cc1c(C)c(O)c2ccccc2c1O; InChIKey ZVENTDGZQVBWNA-RCIYGOBDSA-N

Synonyms: 2-[(2E,6E,10E,14E,18E)-3,7,11,15,19,23-hexamethyltetracosa-2,6,10,14,18,22-hexaen-1-yl]-3-methylnaphthalene-1,4-diol; MKH2-6; Menaquinol 6; Mqh2-6; menaquinol(6); menaquinol-6

MetaCyc CPD-12124; ChEBI 84536; BiGG mql6

Formed in:
- S-Dihydroorotate + Menaquinone6 <=> Orotate + Menaquinol6 (rxn10793)
- D-Lactate + Menaquinone6 <=> Pyruvate + Menaquinol6 (rxn10900)
- NADPH [inside] + 3 H+ [inside] + Menaquinone6 [inside] <=> NADP [inside] + 2 H+ [outside] + Menaquinol6 [inside] (rxn10910)
- 2 H+ [inside] + H2 [outside] + Menaquinone6 [inside] => 2 H+ [outside] + Menaquinol6 [inside] (rxn10968)
- FADH2 + Menaquinone6 <=> FAD + Menaquinol6 (rxn10981)
- L-Malate + Menaquinone6 <=> Oxaloacetate + Menaquinol6 (rxn10985, EC 1.1.99.16)
- NADPH + H+ + Menaquinone6 <=> NADP + Menaquinol6 (rxn10995, EC 1.6.5.2)
- S-Adenosyl-L-methionine + DMKH2-6 <=> S-Adenosyl-homocysteine + H+ + Menaquinol6 (rxn25456, EC 2.1.1.163)
- NADH + H+ + Menaquinone6 <=> NAD + Menaquinol6 (rxn36810, EC 1.6.5.2)
Consumed in:
- Fumarate + Menaquinol6 => Succinate + Menaquinone6 (rxn10619)
- 4 H+ [inside] + 2 Cytochrome c3+ [inside] + Menaquinol6 [inside] <=> 4 H+ [outside] + 2 Cytochrome c2+ [inside] + Menaquinone6 [inside] (rxn10990)
- Menaquinol6 + Acceptor <=> Menaquinone6 + Donor-H2 (rxn21441)